Pathway: gluconeogenesis
Organism: Pseudomonas fluorescens

Class: Carbohydrate biosynthesis

Member: Glucose-6-phosphate isomerase, gene pgi, UniProt Q848I4, EC 5.3.1.9
  alpha-D-glucose 6-phosphate = beta-D-fructose 6-phosphate [RHEA:11816]
  Location: Cytoplasm
  Evidence for the pathway: by sequence model
